C1y-C2x:O2a-*:C1y+C1y-C1y+C2y; C1y-C2y:*-*:C1y+C6a+O2x-C2x+C6a+O2x; O2a-O1a:C1y-*:C1y-C1y
KEGG reaction class RC00722 (atom-type changes at the reaction centre, the different atoms and the matched atoms)

Substrate-product pairs
* Hyaluronate / 3-(4-Deoxy-beta-D-gluc-4-enuronosyl)-N-acetyl-D-glucosamine

Reactions
* Hyaluronate <=> n 3-(4-Deoxy-beta-D-gluc-4-enuronosyl)-N-acetyl-D-glucosamine (R02465)
